Reaction: hydrogencarbonate (MNXM1094693) [side 1] + glutathione (MNXM490899) [side 1] + prostaglandin C2 (MNXM7703) [side 2] = hydrogencarbonate (MNXM1094693) [side 2] + glutathione (MNXM490899) [side 2] + prostaglandin C2 (MNXM7703) [side 1]
Mass and charge balanced. Transport between compartments.

The same reaction in each source database:
- BiGG: Reduced glutathione [extracellular] + Bicarbonate [extracellular] + Prostaglandin-c2 [cytosol] = Reduced glutathione [cytosol] + Bicarbonate [cytosol] + Prostaglandin-c2 [extracellular]

Names: Resistance-Nodulation-Cell Division (RND)
EC numbers: 2.A.60.1.2
Source identifiers: BiGG r2324
MetaNetX MNXR106221
